alginate degradation locus of Wenyingzhuangia fucanilytica CZ1127 (PUL0715)

Experimentally studied polysaccharide utilization locus (dbCAN-PUL).
Substrate: alginate
Direction: degradation
Organism: Wenyingzhuangia fucanilytica CZ1127
Genome: NZ_CP014224.1, 2761835-2778420
Loci: AXE80_RS11190-AXE80_RS11245 (AXE80_11175-AXE80_11230)
Evidence: clone and expression, enzyme activity assay, ultra-performance liquid chromatography–mass spectrometry(UPLC-MS)
PMID: 37540808
CAZyme families: PL17_2|PL17,PL6|PL6_1,PL7

Genes in order:

AXE80_RS11190, 1-762 (-): SDR family NAD(P)-dependent oxidoreductase
AXE80_RS11195, 782-2056 (-): transporter, TC 2.A.1.14.25
AXE80_RS11200, 2287-2991 (-): transcription factor, GntR,DBD-SUPERFAMILY + 0039384
AXE80_RS11205, 3059-3961 (-): CAZyme, PL7
AXE80_RS11210, 3967-4887 (-): CAZyme, PL7
AXE80_RS11215, 4899-5780 (-): PKD domain-containing protein
AXE80_RS11220, 5792-7219 (-): RagB/SusD family nutrient uptake outer membrane protein
AXE80_RS11225, 7242-10295 (-): transporter, TC 1.B.14.6.1
AXE80_RS11230, 10832-11584 (-): SDR family NAD(P)-dependent oxidoreductase
AXE80_RS11235, 11614-11991 (-): signal transduction protein, AraC_binding
AXE80_RS11240, 12003-14249 (-): CAZyme, PL17_2 + PL17
AXE80_RS11245, 14283-16586 (-): CAZyme, PL6 + PL6_1